A KEGG ortholog group

## Functional classification
- KEGG Orthology (KO) > Not Included in Pathway or Brite > Unclassified: metabolism > Energy metabolism

This ortholog is rubrerythrin.
KEGG ortholog K19824
Symbol: fprB

## Cross-references
- COG: COG1592

## References
- Seedorf H et al. F420H2 oxidase (FprA) from Methanobrevibacter arboriphilus, a coenzyme F420-dependent enzyme involved in O2 detoxification. Arch Microbiol 182:126-37 (2004) PMID:15340796
